A KEGG ortholog group

Functional classification
- KEGG Orthology (KO) > Brite Hierarchies > Protein families: genetic information processing > Ribosome biogenesis
- Ribosome biogenesis > Prokaryotic type > ribosomal protein modification factors

This ortholog is ribosomal protein S6--L-glutamate ligase.
KEGG ortholog K05844
Symbol: rimK
EC: 6.3.2.-

Genes in model organisms
- Escherichia coli K-12 MG1655: rimK
- Pseudomonas aeruginosa PAO1: rimK

Cross-references
- COG: COG0189
- GO: 0018169

References
- Kino K et al. Poly-alpha-glutamic acid synthesis using a novel catalytic activity of RimK from Escherichia coli K-12. Appl Environ Microbiol 77:2019-25 (2011) doi:10.1128/AEM.02043-10
